Potassium channel complex (KCNA1, KCNA2)
Bos taurus, CORUM

Voltage-dependent Shaker-related (Kv1) K+ channels are composed of transmembrane alpha subunits and peripheral Kv beta proteins. Subunits comprising a number of neuronal K+ channels from bovine brain cortex were deduced by immunoprecipitation and Western blotting, using antibodies specific for Kv1.X and Kv beta subtypes. Only a subset of the theoretically possible oligomers was detected, showing that the synthesis and/or assembly of these multisubunit K+ proteins is controlled to yield a limited variety of K+channels. Several subpopulations were identified. Anti-Kv1.1 precipitated a fraction of Kv1.2 subunits, showing that both of these subunits can reside together in channel complexes.

Synonyms: Kv1.1-Kv1.2 complex
Functions: potassium channel activity; potassium channel complex; potassium ion transmembrane transport; voltage-gated potassium channel complex
Cell line: bovine brain cortex
Purification: coimmunoprecipitation
Reference: PMID 9204863

Subunits (2):
- KCNA1 (potassium voltage-gated channel subfamily A member 1): Potassium voltage-gated channel subfamily A member 1
- KCNA2 (potassium voltage-gated channel subfamily A member 2): Potassium voltage-gated channel subfamily A member 2
